Organism: Rickettsia bellii (strain RML369-C)

Sub-pathway: CoA from (R)-pantothenate
Step 5 of 5: Dephospho-CoA kinase, gene coaE (RBE_0363), UniProt Q1RJM0, EC 2.7.1.24
  3'-dephospho-CoA + ATP = ADP + CoA + H(+) [RHEA:18245]
  Location: Cytoplasm
  Evidence for the pathway: by sequence model

Pathway: coenzyme A biosynthesis (cofactor biosynthesis) in Rickettsia bellii (strain RML369-C).
